Ligand: balovaptan
Type: synthetic organic

Targets:
- 5-HT2B receptor [HTR2B] (antagonist; pKd 11.6; human; PMID 31951127)
- OT receptor [OXTR] (antagonist; pKi 5.2; human; PMID 31951127)
- V1A receptor [AVPR1A] (antagonist, selective; pKd 8.6; human; PMID 31951127)
- V2 receptor [AVPR2] (antagonist; pKd 5.0; human; PMID 31951127)